Organism: Homo sapiens
Specific function: Growth factor of the TGF-beta superfamily that plays essential roles in many developmental processes including cartilage and bone formation (PubMed:31019025). Plays also an important role in the regulation of iron metabolism by acting as a ligand for hemojuvelin/HJV (By similarity). Initiates the canonical BMP signaling cascade by associating with type I receptor ACVR1 and type II receptor ACVR2B (PubMed:18070108). In turn, ACVR1 propagates signal by phosphorylating SMAD1/5/8 that travel to the nucleus and act as activators and repressors of transcription of target. Can also signal through non-canonical pathway such as TAZ-Hippo signaling cascade to modulate VEGF signaling by regulating VEGFR2 expression (PubMed:33021694).
Domains: TGF_beta (PF00019), TGFb_propeptide (PF00688)

Associated metabolites
TGF-beta

Pathways
Cytokine-cytokine receptor interaction (map04060); Hippo signaling pathway (map04390); Ovarian steroidogenesis (map04913); TGF-beta signaling pathway (map04350)

Gene Ontology
Biological process: response to glucocorticoid stimulus; positive regulation of cell proliferation; response to retinoic acid; positive regulation of protein secretion; cellular iron ion homeostasis; inflammatory response; kidney development; positive regulation of gene expression; negative regulation of transcription from RNA polymerase II promoter; positive regulation of endothelial cell proliferation; cartilage development; immune response; endochondral ossification; skeletal system development; positive regulation of transcription from RNA polymerase II promoter; osteoblast differentiation; positive regulation of epithelial cell proliferation; male genitalia development; response to activity; positive regulation of neuron differentiation; response to magnesium ion; positive regulation of bone mineralization; positive regulation of endothelial cell differentiation; positive regulation of chondrocyte differentiation; positive regulation of peptidyl-tyrosine phosphorylation; cellular response to mechanical stimulus; positive regulation of vascular permeability; BMP signaling pathway; positive regulation of osteoblast differentiation; SMAD protein signal transduction; eye development; positive regulation of lipopolysaccharide-mediated signaling pathway; positive regulation of pathway-restricted SMAD protein phosphorylation; positive regulation of SMAD protein signal transduction; cellular response to BMP stimulus; cellular response to iron ion; multicellular organismal iron ion homeostasis; negative regulation of adherens junction organization; negative regulation of cell-cell adhesion mediated by cadherin; positive regulation of aldosterone biosynthetic process; positive regulation of aldosterone secretion; type B pancreatic cell development
Cellular component: cytoplasm; extracellular space; vesicle
Molecular function: protein heterodimerization activity; growth factor activity; cytokine activity; BMP receptor binding

References
PMID 14574404, PMID 16959974, PMID 2263636, PMID 17924656, PMID 33021694, PMID 18070108, PMID 31019025

Protein: Bone morphogenetic protein 6 (gene BMP6, UniProt P22004, HMDBP14531); also called BMP-6, VG-1-related protein, VG-1-R, VGR-1